MNXR198083: reaction in the MetaNetX namespace

Reaction: 2'-phospho-cyclic ADP-ribose (MNXM1371013) + nicotinate (MNXM274) = nicotinate-adenine dinucleotide phosphate (MNXM95396)
Mass and charge balanced.
Compounds:
- 2'-phospho-cyclic ADP-ribose (MNXM1371013; chebi:75970), C15H19N5O16P3, charge -3, SMILES NC1=[N+]2C=NC3=C1N=CN3[C@@H]1O[C@H](COP(=O)([O-])OP(=O)([O-])OC[C@H]3O[C@@H]2[C@H](O)[C@@H]3O)[C@@H](O)[C@H]1OP(=O)([O-])[O-]
- nicotinate (MNXM274; chebi:32544), C6H4NO2, charge -1, SMILES O=C([O-])C1=CN=CC=C1
- nicotinate-adenine dinucleotide phosphate (MNXM95396; chebi:75967), C21H23N6O18P3, charge -4, SMILES NC1=NC=NC2=C1N=CN2[C@@H]1O[C@H](COP(=O)([O-])OP(=O)([O-])OC[C@H]2O[C@@H]([N+]3=CC(C(=O)[O-])=CC=C3)[C@H](O)[C@@H]2O)[C@@H](O)[C@H]1OP(=O)([O-])[O-]

The same reaction in each source database:
- MetaCyc RXN-13972: 2'-phospho-cyclic ADP-ribose + nicotinate => nicotinate-adenine dinucleotide 2'-phosphate
- Rhea 38607: 2'-phospho-cyclic ADP-ribose + nicotinate = NAADP(+)
